Organism: Mycobacterium avium (strain 104)

Sub-pathway: (R)-pantoate from 3-methyl-2-oxobutanoate
Step 1 of 2: 3-methyl-2-oxobutanoate hydroxymethyltransferase, gene panB (MAV_2239), UniProt A0QEV5, EC 2.1.2.11
  (6R)-5,10-methylene-5,6,7,8-tetrahydrofolate + 3-methyl-2-oxobutanoate + H2O = 2-dehydropantoate + (6S)-5,6,7,8-tetrahydrofolate [RHEA:11824]
  Cofactors: Mg(2+)
  Location: Cytoplasm
  Evidence for the pathway: by sequence model

Sub-pathway: beta-alanine from L-aspartate
Step 1 of 1: Aspartate 1-decarboxylase, gene panD (MAV_0552), UniProt A0QA94, EC 4.1.1.11
  L-aspartate + H(+) = beta-alanine + CO2 [RHEA:19497]
  Cofactors: pyruvate
  Location: Cytoplasm
  Function: Catalyzes the pyruvoyl-dependent decarboxylation of aspartate to produce beta-alanine.
  Evidence for the pathway: by sequence model

Sub-pathway: (R)-pantothenate from (R)-pantoate and beta-alanine
Step 1 of 1: Pantothenate synthetase, gene panC (MAV_0551), UniProt A0QA93, EC 6.3.2.1
  (R)-pantoate + beta-alanine + ATP = (R)-pantothenate + AMP + diphosphate + H(+) [RHEA:10912]
  Location: Cytoplasm
  Evidence for the pathway: by sequence model

Pathway: (R)-pantothenate biosynthesis (cofactor biosynthesis) in Mycobacterium avium (strain 104).
